Pathway: gluconeogenesis
Organism: Rhodopseudomonas palustris (strain ATCC BAA-98 / CGA009)

Class: Carbohydrate biosynthesis

Member: Phosphoenolpyruvate carboxykinase (ATP), gene pckA (RPA0360), UniProt Q9ZNH4, EC 4.1.1.49
  oxaloacetate + ATP = phosphoenolpyruvate + ADP + CO2 [RHEA:18617]
  Cofactors: Mn(2+)
  Location: Cytoplasm
  Function: Involved in the gluconeogenesis. Catalyzes the conversion of oxaloacetate (OAA) to phosphoenolpyruvate (PEP) through direct phosphoryl transfer between the nucleoside triphosphate and OAA.
  Evidence for the pathway: by sequence model
